Organism: Escherichia coli K-12 MG1655
Source: RegulonDB 14.5
Location: 3880148-3883729, reverse strand
Promoter sequences: the transcription start is the capital letter

Genes in order:
1. dnaA (b3702): chromosomal replication initiator protein DnaA
2. dnaN (b3701): β sliding clamp
3. recF (b3700): recombination mediator protein RecF

Transcription units:
- dnaN, recF, from promoter dnaNp1 (sigma70), start -412 from dnaN, sequence aacgacattcgtttgccgggcgaagtggcgttctttatcgccaagcgtctacgatctaacGtacgtgagctggaaggggcg. Strong evidence, PMID 9501104.
- dnaN, recF, from promoter dnaNp2 (sigma70), start -269 from dnaN, sequence tgaggcgctgcgcgacttgctggcattgcaggaaaaactggtcaccatcgacaatattcaGaagacggtggcggagtacta. Strong evidence, PMID 9501104.
- dnaN, recF, from promoter dnaNp3 (sigma70), start -241 from dnaN, sequence caggaaaaactggtcaccatcgacaatattcagaagacggtggcggagtactacaagatcAaagtcgcggatctcctttcc. Strong evidence, PMID 9501104.
- dnaN, recF, from promoter dnaNp4 (sigma70), start -27 from dnaN, sequence gccgtaagatcgagcagttgcgtgaagagagccacgatatcaaagaagatttttcaaattTaatcagaacattgtcatcgt. Strong evidence, PMID 9501104.
- recF, from promoter recFp1, start -620 from recF, sequence gcgacccagttttctatggcgcatcaggacgttcgctattacttaaatggtatgctgtttGaaaccgaaggtgaagaactg. Unrated evidence.
- recF, from promoter recFp2, start -640 from recF, sequence cgatgaagcgtctgattgaagcgacccagttttctatggcgcatcaggacgttcgctattActtaaatggtatgctgtttg. Unrated evidence.
- dnaN, recF, from promoter dnaNp (sigma38), start -412 from dnaN, sequence aacgacattcgtttgccgggcgaagtggcgttctttatcgccaagcgtctacgatctaacGtacgtgagctggaaggggcg. Strong evidence, PMID 9501104.
- dnaN, recF, from promoter dnaNp5 (sigma38), start -27 from dnaN, sequence gccgtaagatcgagcagttgcgtgaagagagccacgatatcaaagaagatttttcaaattTaatcagaacattgtcatcgt. Strong evidence, PMID 9501104.
- dnaN, recF, from promoter dnaNp6 (sigma38), start -269 from dnaN, sequence tgaggcgctgcgcgacttgctggcattgcaggaaaaactggtcaccatcgacaatattcaGaagacggtggcggagtacta. Strong evidence, PMID 9501104.
- dnaA, dnaN, recF, from promoter dnaAp1, start -232 from dnaA, sequence ttttccaatatgcggcgtaaatcgtgcccgcctcgcggcaggatcgtttacacttagcgaGttctggaaagtcctgtggat; activated by ArgP; repressed by ppGpp, DnaA-ATP. Unrated evidence, PMID 1883890, 8045420, 8825783, 9254708.
- dnaA, dnaN, recF, from promoter dnaAp2 (sigma70), start -153 from dnaA, sequence ataaatcgggaaaatctgtgagaaacagaagatctcttgcgcagtttaggctatgatccgCggtcccgatcgttttgcagg; activated by DnaA-ATP; repressed by DnaA-ATP, ppGpp, Fis. Unrated evidence, PMID 1883890, 8045420, 23092251.

Operon: dnaAN-recF
